17-hydroxyjolkinolide B
Mus musculus, Comparative Toxicogenomics Database, MeSH C057916

Interactions in context:
- 17-hydroxyjolkinolide B promotes the reaction [Lipopolysaccharides results in increased expression of HMOX1 mRNA] (PMID 22080918)
- 17-hydroxyjolkinolide B promotes the reaction [Lipopolysaccharides results in increased expression of HMOX1 protein] (PMID 22080918)
- SB 203580 inhibits the reaction [17-hydroxyjolkinolide B promotes the reaction [Lipopolysaccharides results in increased expression of HMOX1 protein]] (PMID 22080918)
- 17-hydroxyjolkinolide B inhibits the reaction [Lipopolysaccharides results in increased expression of IL6 mRNA] (PMID 22080918)
- 17-hydroxyjolkinolide B inhibits the reaction [Lipopolysaccharides results in increased phosphorylation of MAPK1 protein] (PMID 22080918)
- 17-hydroxyjolkinolide B inhibits the reaction [Lipopolysaccharides results in increased phosphorylation of MAPK3 protein] (PMID 22080918)
- 17-hydroxyjolkinolide B inhibits the reaction [Lipopolysaccharides results in increased degradation of NFKBIA protein] (PMID 22080918)
- 17-hydroxyjolkinolide B inhibits the reaction [Lipopolysaccharides results in increased expression of NOS2 mRNA] (PMID 22080918)
- 17-hydroxyjolkinolide B inhibits the reaction [Lipopolysaccharides results in increased expression of NOS2 protein] (PMID 22080918)
- 17-hydroxyjolkinolide B inhibits the reaction [Lipopolysaccharides results in increased expression of PTGS2 mRNA] (PMID 22080918)
- 17-hydroxyjolkinolide B inhibits the reaction [Lipopolysaccharides results in increased expression of PTGS2 protein] (PMID 22080918)
- 17-hydroxyjolkinolide B inhibits the reaction [Lipopolysaccharides results in increased localization of and results in increased activity of RELA protein] (PMID 22080918)
- 17-hydroxyjolkinolide B inhibits the reaction [Lipopolysaccharides results in increased expression of TNF mRNA] (PMID 22080918)
